Curated chemical-gene interactions, Comparative Toxicogenomics Database
Organism: Bos taurus

Interactions in context:
- [3,4,3',4'-tetrachlorobiphenyl co-treated with 3,4,5,3',4'-pentachlorobiphenyl co-treated with the compound] results in increased expression of BAX mRNA (PMID 16322545)

Compound: 3,4,5,3',4',5'-hexachlorobiphenyl (MeSH C027309)
